# solute carrier family 50 (sugar transporter)
KEGG ortholog K15382
Symbol: SLC50A, SWEET

Functional classification
- KEGG Orthology (KO) > Brite Hierarchies > Protein families: signaling and cellular processes > Transporters
- Transporters > Solute carrier family (SLC) > SLC50: Sugar efflux transporter

Genes in model organisms
- Homo sapiens (human): SLC50A1
- Mus musculus (house mouse): Slc50a1
- Drosophila melanogaster (fruit fly): CG7272, slv
- Caenorhabditis elegans (nematode): swt-3, swt-2, swt-1, swt-7, swt-4
- Arabidopsis thaliana (thale cress): SWEET1, SWEET6, SWEET9, SWEET2, SWEET16, SWEET4, SWEET11, SWEET7, SWEET17, SWEET14, SAG29, SWEET12, SWEET8, SWEET10, SWEET13, SWEET3, AtVEX1
- Rattus norvegicus (rat): Slc50a1
- Danio rerio (zebrafish): slc50a1
- Oryza sativa japonica (Japanese rice): 107276631, 107276731, 107278067, 134336364, MtN3-like, 4324648, OsJ_04300, OsJ_02136, OsJ_06370, OsJ_06889, OsJ_10795, OsJ_10824, OsJ_17551, OsJ_18606, OsJ_19730, Os8N3, Os11N3, OsJ_36063

Cross-references
- GO: 0042947
- TC: 2.A.123.1

References
- Chen LQ et al. Sugar transporters for intercellular exchange and nutrition of pathogens. Nature 468:527-32 (2010) doi:10.1038/nature09606
